Reaction class: C1b-C2b:*-*:C5a+C5a-C2y+C5a; C5a-C2y:*-*:C1b+C2b+O5a-C2b+C2x+O7x; C6a-C7x:O6a+*-*+O7x:C2b+O6a-C2x+O6a; O5a-O7x:*-C7x:C5a-C2y
KEGG reaction class RC03055 (atom-type changes at the reaction centre, the different atoms and the matched atoms)

Substrate-product pairs
Maleylpyruvate / 2-Oxo-3-(5-oxofuran-2-ylidene)propanoate

Reactions
2-Oxo-3-(5-oxofuran-2-ylidene)propanoate + H2O <=> Maleylpyruvate (R10135)
